SBE22 (SGD:S000001145)
Organism: Saccharomyces cerevisiae S288C
Type: Gene Ontology causal activity model

Annotated activities:
- SBE22 has no recorded molecular function [GO_REF:0000015]
- SBE22 acts in fungal-type cell wall organization [PMID 10679005]
Other statements:
- SBE22 (located in cytoplasm) [PMID 14562095]